Transferred to 1.7.2.6 and 1.7.3.6
EC 1.7.3.4
Class: Oxidoreductases > Acting on other nitrogenous compounds as donors > With oxygen as acceptor

[Comment]
Transferred entry: hydroxylamine oxidase. Now covered by EC 1.7.2.6, hydroxylamine dehydrogenase, and EC 1.7.3.6, hydroxylamine oxidase (cytochrome)

[History]
EC 1.7.3.4 created 1972, deleted 2013
